Type: protein
Organism: Homo sapiens

Targets:
[this protein] up-regulates the activity of RHOA by binding. PMID 27167578
[this protein] is a component of Neuronal nicotinic acetylcholine receptor complex, alpha7-beta2 (complex). PMID 25460185

Regulator: CHRNA7
Identifier: P36544
Protein name: Neuronal acetylcholine receptor subunit alpha-7